Reaction: 2-Deoxy-D-ribose 1-phosphate <-> 2-Deoxy-D-ribose 5-phosphate (SABIO-RK)

Homo sapiens: phosphopentomutase (EC 5.4.2.7), PGM2L1 (Q6PCE3). Source: Molecular identification of mammalian phosphopentomutase and glucose-1,6-bisphosphate synthase, two members of the alpha-D-phosphohexomutase family (PMID 17804405).
  - 2-Deoxy-D-ribose 1-phosphate => 2-Deoxy-D-ribose 5-phosphate; cofactor Glucose 1,6-bisphosphate; recombinant; pH 7.4, 30 °C; Vmax 1.5e-06 ± 1.667e-07 mol s^-1 g^-1, Km(2-Deoxy-D-ribose 1-phosphate) 6.7e-06 ± 7e-07 M, concentration(unknown compound) 0.005 mg/ml, kcat/Km(2-Deoxy-D-ribose 1-phosphate) 1.5e+04 ± 1000 M^-1 s^-1, concentration(Glucose 1,6-bisphosphate) 5e-06 M
Homo sapiens: phosphopentomutase (EC 5.4.2.7), PGM2 (Q96G03). Source: Molecular identification of mammalian phosphopentomutase and glucose-1,6-bisphosphate synthase, two members of the alpha-D-phosphohexomutase family (PMID 17804405).
  - 2-Deoxy-D-ribose 1-phosphate => 2-Deoxy-D-ribose 5-phosphate; cofactor Glucose 1,6-bisphosphate; recombinant; pH 7.4, 30 °C; concentration(Glucose 1,6-bisphosphate) 5e-06 M, Km(2-Deoxy-D-ribose 1-phosphate) 4.1e-06 ± 1.3e-06 M, kcat/Km(2-Deoxy-D-ribose 1-phosphate) 6.2e+06 ± 7e+05 M^-1 s^-1, concentration(unknown compound) 3e-05 mg/ml, Vmax 0.0003467 ± 1.667e-05 mol s^-1 g^-1